# MK
Organism: Homo sapiens
Source: CellChatDB, pathway

Members (8):
- ALK, LRP1, MDK, NCL, PTPRZ1, SDC1, SDC2, SDC4